Pathway: 7,8-dihydroneopterin triphosphate biosynthesis
Organism: Streptococcus sanguinis (strain SK36)

Class: Cofactor biosynthesis

Sub-pathway: 7,8-dihydroneopterin triphosphate from GTP
Step 1 of 1: GTP cyclohydrolase 1, gene folE (SSA_0199), UniProt A3CKF4, EC 3.5.4.16
  GTP + H2O = 7,8-dihydroneopterin 3'-triphosphate + formate + H(+) [RHEA:17473]
  Evidence for the pathway: by sequence model
